Reaction: lesquerella oil + 2 H(+) + 2 dodecanoate = triglyceride estolide + 2 H2O
Mass and charge balanced.
Compounds:
- lesquerella oil (MNXM19012; metacycM:CPD-12263), C57H102O8, charge 0, SMILES CCCCC/C=C/C/C=C/CCCCCCCC(=O)OC(COC(=O)CCCCCCCCC/C=C\CC(O)CCCC)COC(=O)CCCCCCCCC/C=C\CC(O)CCCC
- H(+) (MNXM1; mnx:PROTON), H, charge 1, SMILES [H+]
- dodecanoate (MNXM402; chebi:18262), C12H23O2, charge -1, SMILES CCCCCCCCCCCC(=O)[O-]
- triglyceride estolide (MNXM22176; metacycM:CPD-12265), C81H146O10, charge 0, SMILES CCCCC/C=C/C/C=C/CCCCCCCC(=O)OC(COC(=O)CCCCCCCCC/C=C\CC(CCCC)OC(=O)CCCCCCCCCCC)COC(=O)CCCCCCCCC/C=C\CC(CCCC)OC(=O)CCCCCCCCCCC
- H2O (WATER; mnx:WATER), H2O, charge 0, SMILES [H]O[H]

The same reaction in each source database:
- MetaCyc: 2 H+ + lesquerella oil + 2 laurate => triglyceride estolide + 2 H2O
- ModelSEED: 2 H+ + 2 ddca + lesquerella oil = 2 H2O + triglyceride estolide

Names: RXN-11304.c

Source identifiers: MetaCyc RXN-11304, ModelSEED rxn21620
MetaNetX MNXR116842
